Pathway: sucrose metabolism
Organism: Arabidopsis thaliana (Mouse-ear cress)

Class: Glycan biosynthesis

Member: Acid beta-fructofuranosidase 3, vacuolar, gene BFRUCT3 (At1g62660), UniProt Q43348, EC 3.2.1.26
  Hydrolysis of terminal non-reducing beta-D-fructofuranoside residues in beta-D-fructofuranosides.
  Regulation: Inhibited by C/VIF1 and C/VIF2.
  Location: Membrane; Single-pass type II membrane protein. Vacuole lumen
  Function: Possible role in the continued mobilization of sucrose to sink organs.
  Evidence for the pathway: curator inference
Member: Acid beta-fructofuranosidase 4, vacuolar, gene BFRUCT4 (At1g12240), UniProt Q39041, EC 3.2.1.26
  Hydrolysis of terminal non-reducing beta-D-fructofuranoside residues in beta-D-fructofuranosides.
  Regulation: Inhibited by C/VIF1 and C/VIF2.
  Location: Vacuole. Endoplasmic reticulum membrane; Single-pass type II membrane protein. Golgi apparatus membrane; Single-pass type II membrane protein. Golgi apparatus, trans-Golgi network membrane; Single-pass type II membrane protein. Prevacuolar compartment membrane; Single-pass type II membrane protein. Vacuole membrane; Single-pass type II membrane protein. Vacuole lumen
  Evidence for the pathway: curator inference
Member: Sucrose transport protein SUC1, gene SUC1 (At1g71880), UniProt Q39232
  sucrose(out) + H(+)(out) => sucrose(in) + H(+)(in) [RHEA:72187] PMID:7920705, PMID:9671798
  Regulation: Inhibited by DEPC, protonophores (e.g. dinitrophenol and carbonyl cyanide m-chlorophenyl-hydrazone (CCCP)), and SH group inhibitors (e.g. N-ethylmaleimide (NEM) and p-chloromercuriphenyl sulphonic acid (PCMPS)).
  Location: Membrane; Multi-pass membrane protein
Member: Sucrose transport protein SUC2, gene SUC2 (At1g22710), UniProt Q39231
  sucrose(out) + H(+)(out) => sucrose(in) + H(+)(in) [RHEA:72187] PMID:7920705
  Regulation: Inhibited by protonophores (e.g. dinitrophenol and carbonyl cyanide m-chlorophenyl-hydrazone (CCCP)) and SH group inhibitors (e.g. N-ethylmaleimide (NEM) and p-chloromercuriphenyl sulphonic acid (PCMPS)).
  Location: Cell membrane; Multi-pass membrane protein
Member: Sucrose transport protein SUC3, gene SUC3 (At2g02860), UniProt O80605
  sucrose(out) + H(+)(out) => sucrose(in) + H(+)(in) [RHEA:72187] PMID:11135120
  Regulation: Inhibited by protonophores (e.g. dinitrophenol and carbonyl cyanide m-chlorophenyl-hydrazone (CCCP)) and SH group inhibitors (e.g. p-chloromercuribenzene sulphonic acid (PCMBS)).
  Location: Cell membrane; Multi-pass membrane protein
Member: Sucrose transport protein SUC4, gene SUC4 (At1g09960), UniProt Q9FE59
  sucrose(out) + H(+)(out) => sucrose(in) + H(+)(in) [RHEA:72187] PMID:10948254
  Location: Cell membrane; Multi-pass membrane protein
  Function: Responsible for the transport of sucrose into the cell, with the concomitant uptake of protons (symport system) (PubMed:10948254). Can also transport maltose at a lesser rate. May also transport biotin (PubMed:10948254).
Member: Sucrose transport protein SUC5, gene SUC5 (At1g71890), UniProt Q9C8X2
  sucrose(out) + H(+)(out) => sucrose(in) + H(+)(in) [RHEA:72187] PMID:11115131
  Regulation: Inhibited by protonophores (e.g. carbonyl cyanide m-chlorophenyl-hydrazone (CCCP)) and SH group inhibitors (e.g. p-chloromercuribenzene sulphonic acid (PCMBS)).
  Location: Cell membrane; Multi-pass membrane protein
Member: Putative sucrose transport protein SUC6, gene SUC6 (At5g43610), UniProt Q6A329
  Location: Cell membrane; Multi-pass membrane protein
  Function: May be responsible for the transport of glucosides into the cell, with the concomitant uptake of protons (symport system). Does not seem to transport sucrose.
Member: Sucrose transport protein SUC7, gene SUC7 (At1g66570), UniProt Q67YF8
  Location: Cell membrane; Multi-pass membrane protein
  Function: May be responsible for the transport of glucosides into the cell, with the concomitant uptake of protons (symport system). Does not seem to transport sucrose.
Member: Sucrose transport protein SUC8, gene SUC8 (At2g14670), UniProt Q9ZVK6
  sucrose(out) + H(+)(out) => sucrose(in) + H(+)(in) [RHEA:72187] PMID:15361146
  Regulation: Inhibited by protonophores (e.g. carbonyl cyanide m-chlorophenyl-hydrazone (CCCP)), but not by SH group inhibitors (e.g. p-chloromercuribenzene sulphonic acid (PCMBS)).
  Location: Cell membrane; Multi-pass membrane protein
Member: Sucrose transport protein SUC9, gene SUC9 (At5g06170), UniProt Q9FG00
  sucrose(out) + H(+)(out) => sucrose(in) + H(+)(in) [RHEA:72187] PMID:15361146, PMID:17098854
  Regulation: Inhibited by protonophores (e.g. carbonyl cyanide m-chlorophenyl-hydrazone (CCCP)) and SH group inhibitors (e.g. p-chloromercuribenzene sulphonic acid (PCMBS)).
  Location: Cell membrane; Multi-pass membrane protein
  Function: High-affinity sucrose transporter. Responsible for the transport of sucrose into the cell, with the concomitant uptake of protons (symport system). Can also transport a wide range of glucosides, such as helicin, salicin, arbutin, maltose, fraxin, esculin, uranose, alpha-methylglucoside, alpha-phenylglucoside and beta-phenylglucoside. Plays a role in flowering time transition delay.
